Relations of Homo sapiens thiamine(1+) triphosphate(4-) in HumanCyc, through Pathway Commons
The pairs below are inferred automatically from reactions and complexes. Any citations are for those, not for the pair itself.

thiamine(1+) triphosphate(4-) is used to produce thiamine(1+) diphosphate(3-).